Ortholog: programmed cell death protein 6
KEGG ortholog K23902
Symbol: PDCD6

Functional classification
- KEGG Orthology (KO) > Brite Hierarchies > Protein families: signaling and cellular processes > Secretion system
- KEGG Orthology (KO) > Brite Hierarchies > Protein families: signaling and cellular processes > Domain-containing proteins not elsewhere classified
- Secretion system > Sec (secretion) system > Eukaryotic Sec-SRP protein
- Domain-containing proteins not elsewhere classified > EF-hand domain-containing proteins > Other EF-hand domain-containing proteins

Genes in model organisms
- Homo sapiens (human): PDCD6
- Mus musculus (house mouse): Pdcd6
- Drosophila melanogaster (fruit fly): Alg-2
- Caenorhabditis elegans (nematode): M04F3.4
- Rattus norvegicus (rat): Pdcd6
- Danio rerio (zebrafish): pdcd6

Cross-references
- TC: 3.A.5.9

References
- Lee JH et al. Programmed cell death 6 (PDCD6) protein interacts with death-associated protein kinase 1 (DAPk1): additive effect on apoptosis via caspase-3 dependent pathway. Biotechnol Lett 27:1011-5 (2005) doi:10.1007/s10529-005-7869-x
